Pathway figure: Binding of Herpes Simplex Virus Type-1 Virions Leads to the Induction of Intracellular Signalling in the Absence of Virus Entry
Paper: Binding of Herpes Simplex Virus Type-1 Virions Leads to the Induction of Intracellular Signalling in the Absence of Virus Entry. Iain J. MacLeod, et al. PLoS One. 2010;5(3):e9560. PMC2832691, Figure 3
Possible Homo sapiens genes, matched automatically to the figure's text: SRC, RELA, IRF3, IRF7, MMP10, MMP7, MYC, BIRC3, NFKB1, REL

Caption: Glycoprotein D acts as the main signalling molecule on the surface of the HSV-1 envelope. gH interacts with αvβ3 integrins to potentially trigger the production of IFN-β, which is known to involve IRF-3 and 7 . Binding by gD to HvEM may lead to the activation of TRAF molecules, which in turn stimulate the NF-κB signaling cascade. This pathway up-regulates a number of cellular genes in addition to augmenting early viral gene expression. NF-κB-responsive genes, birc2 and birc3, have an anti-apoptotic role, but paradoxically, inflammatory mediators such as ccl2 are also up-regulated. gD-induced signalling of the Jak/Stat and Jak/Src pathways also results in the differential expression of genes associated with anti-apoptosis and inflammation. The up-regulation of c-Myc could lead to a corresponding increase in cdk2, which has a role in promoting DNA replication and gene transcription during infection. It should be noted that most signalling cascades have been elucidated in non-fibroblast cells lines, so the role of specific kinases may vary in HFFs.
